Pathway: fatty acid biosynthesis
Organism: Treponema pallidum (strain DSM 117211 / Nichols)

Class: Lipid metabolism

Member: Acyl carrier protein, gene acpP (TP_0808), UniProt O83786
  Location: Cytoplasm
  Function: Carrier of the growing fatty acid chain in fatty acid biosynthesis.
  Evidence for the pathway: by sequence model
